Organism: Rickettsia bellii (strain RML369-C)

Sub-pathway: L-isoleucine from 2-oxobutanoate
Step 4 of 4: Probable branched-chain-amino-acid aminotransferase, gene ilvE (RBE_0741), UniProt Q1RIJ2, EC 2.6.1.42
  L-leucine + 2-oxoglutarate = 4-methyl-2-oxopentanoate + L-glutamate [RHEA:18321]
  L-isoleucine + 2-oxoglutarate = (S)-3-methyl-2-oxopentanoate + L-glutamate [RHEA:24801]
  L-valine + 2-oxoglutarate = 3-methyl-2-oxobutanoate + L-glutamate [RHEA:24813]
  Cofactors: pyridoxal 5'-phosphate

Pathway: L-isoleucine biosynthesis (amino-acid biosynthesis) in Rickettsia bellii (strain RML369-C).
